# medium-chain 1,2-diacyl-3-beta-D-galactosyl-sn-glycerol

SwissLipids class SLM:000782287.
Parent class: 1,2-diacyl-3-beta-D-galactosyl-sn-glycerol
Formula: C11H16O10R2
SMILES: [C@H]1(O)[C@@H](CO)O[C@H]([C@@H]([C@H]1O)O)OC[C@@H](COC(=O)*)OC(*)=O
ChEBI: CHEBI:167094
Lipid structures in the class: 1